Text mining of the figure suggests these Homo sapiens genes: KDSR, CERS6, CERS2, CERS3, CERS1, CERS4, CERS5, UGCG, ASAH1
Text mining of the figure suggests these Mus musculus genes: Spt, Kdsr, Cers6, Cers2, Cers3, Cers1, Cers4, Cers5, Ugcg, Asah1

Caption: De novo ceramide synthesis pathway and known inhibitors shown to improve metabolic diseases. Schematic of the de novo ceramide biosynthesis pathway highlighting the key enzymes involved in ceramide biosynthesis and their respective inhibitors. Abbreviations: ASAH1, acid ceramidase; CERS, ceramide synthase; DES, dihydroceramide desaturase; KDSR, 3-ketodihydrosphingosine reductase; SPT, serine palmitoyltransferase; UGCG, UDP-glucose ceramide glucosyltransferase.
Paper: Ceramides in Metabolism: Key Lipotoxic Players. Bhagirath Chaurasia, et al. Annu Rev Physiol. ;83:303-330. PMC7905841, F1
Pathway figure: Ceramides in Metabolism: Key Lipotoxic Players
